Automatic matches of the figure's words to Homo sapiens gene names (unchecked): LPO, PRL, CA1

Caption: Schematic of the direct and indirect pathway from the NAcSh to the VTA with major known strong sources of afferents to the NAcSh as demonstrated using anterograde and retrograde tracer (Brog et al. 1993; Groenewegen et al. 1999). BLA, basolateral nucleus of the amygdala; CA1, field CA1 of the hippocampus; DR, dorsal raphe nucleus; Ent, entorhinal cortex; IL, infralimbic cortex; LH, lateral hypothalamus; LPO, lateral preoptic area; LSI, intermediate lateral septal nucleus; PrL, prelimbic cortex; PVT, paraventricular nucleus of the thalamus; VP, ventral pallidum; vSub, ventral subiculum; VTA, ventral tegmental area
Paper: Sources of Synaptic Input to Neurons in the Nucleus Accumbens Shell That Project to the Ventral Pallidum. Shuanghong Li, et al. J Comp Neurol. 2025 Aug 21;533(8). PMC12368940, F1
Pathway figure: The direct and indirect pathway from the NAcSh to the VTA with major known strong sources of afferents to the NAcSh as demonstrated using anterograde and retrograde tracer (Brog et al
